CHEN_OE/WT_35S-WRKY6-9-PLANT_WRKY6-1MUTANT_UP
Arabidopsis thaliana, PlantGSEA

Up-regulated expression of (OE/WT) Pi-starvation responsive genes in 35S:WRKY6-9 plants and the wrky6 1 mutants (Table S2 PubmedID:19934380)

Arabidopsis thaliana WRKY family comprises 74 members and some of them are involved in plant responses to biotic and abiotic stresses. This study demonstrated that WRKY6 is involved in Arabidopsis responses to low-Pi stress through regulating PHOSPHatE1 (PHO1) expression. WRKY6 overexpression lines, similar to the pho1 mutant, were more sensitive to low Pi stress and had lower Pi contents in shoots compared with wild-type seedlings and the wrky6-1 mutant. Immunoprecipitation assays demonstrated that WRKY6 can bind to two W-boxes of the PHO1 promoter. RNA gel blot and ¦Â-glucuronidase activity assays showed that PHO1 expression was repressed in WRKY6-overexpressing lines and enhanced in the wrky6-1 mutant. Low Pi treatment reduced WRKY6 binding to the PHO1 promoter, which indicates that PHO1 regulation by WRKY6 is Pi dependent and that low Pi treatment may release inhibition of PHO1 expression. Protein gel blot analysis showed that the decrease in WRKY6 protein induced by low Pi treatment was inhibited by a 26S proteosome inhibitor, MG132, suggesting that low Pi¨Cinduced release of PHO1 repression may result from 26S proteosome¨Cmediated proteolysis. In addition, WRKY42 also showed binding to W-boxes of the PHO1 promoter and repressed PHO1 expression. Our results demonstrate that WRKY6 and WRKY42 are involved in Arabidopsis responses to low Pi stress by regulation of PHO1 expression.

Authors: Liming Lai and Xijin Ge
Collection: Literature

Genes (22):
RNS1, SUC2, PHT1;3, PLDP1, SIZ1, PHT1;4, CAX11, PHT1;2, PS2, NPC5, PHT2;1, SPX3, PLDP2, G3Pp1, SQD1, VSP2, IPK1, PHT1;5, ZAT6, PHO1, PHT1;9, PHT1;8
